Curated chemical-gene interactions, Comparative Toxicogenomics Database
Organism: Homo sapiens

The compound results in decreased activity of protein:
- KCNH2 (PMID 28551711)

The compound affects the activity of protein:
- TP53 (PMID 35435491)

Effects on cell and tissue processes:
- the compound metabolite affects ATP biosynthetic process, in HCT116 Cells (PMID 35435491)

Compound: Nitrovin (MeSH D009610)
